MNXR110682: R06959

Reaction: 2-cis-(+)-abscisate (MNXM725931) = abscisic alcohol (MNXM739535)
Not balanced or not checked.

The same reaction in each source database:
- KEGG R06959: Abscisic alcohol <=> Abscisate
- ModelSEED rxn04768 (R06959): (-)-ABA = Abscisic alcohol
